Reaction: cob(II)yrinate c-monoamide + L-glutamine + ATP + H2O = H(+) + ADP + L-glutamate + Cob(II)yrinate diamide + phosphate
Mass and charge balanced.
Compounds:
- cob(II)yrinate c-monoamide (MNXM11139; seedM:cpd35904), C45H53CoN5O13, charge -6, SMILES CC1=C2N3C(=C(CCC(=O)[O-])[C@]2(C)CC(N)=O)C=C2[N+]4=C(C(C)=C5N6[C@H]([C@H](CC(=O)[O-])[C@@]5(C)CCC(=O)[O-])[C@]5(C)[N+](=C1[C@@H](CCC(=O)[O-])[C@]5(C)CC(=O)[O-])[Co-2]364)[C@@H](CCC(=O)[O-])C2(C)C
- L-glutamine (MNXM37; chebi:58359), C5H10N2O3, charge 0, SMILES NC(=O)CC[C@H]([NH3+])C(=O)[O-]
- ATP (MNXM3; chebi:30616), C10H12N5O13P3, charge -4, SMILES NC1=NC=NC2=C1N=CN2[C@@H]1O[C@H](COP(=O)([O-])OP(=O)([O-])OP(=O)([O-])[O-])[C@@H](O)[C@H]1O
- H2O (WATER; mnx:WATER), H2O, charge 0, SMILES [H]O[H]
- H(+) (MNXM1; mnx:PROTON), H, charge 1, SMILES [H+]
- ADP (MNXM40333; chebi:456216), C10H12N5O10P2, charge -3, SMILES NC1=NC=NC2=C1N=CN2[C@@H]1O[C@H](COP(=O)([O-])OP(=O)([O-])[O-])[C@@H](O)[C@H]1O
- L-glutamate (MNXM741173; chebi:29985), C5H8NO4, charge -1, SMILES [NH3+][C@@H](CCC(=O)[O-])C(=O)[O-]
- Cob(II)yrinate diamide (MNXM741311; seedM:cpd03914), C45H55CoN6O12, charge -5, SMILES CC1=C2N3C(=C(CCC(=O)[O-])[C@]2(C)CC(N)=O)C=C2[N+]4=C(C(C)=C5N6[C@H]([C@H](CC(=O)[O-])[C@@]5(C)CCC(=O)[O-])[C@]5(C)[N+](=C1[C@@H](CCC(=O)[O-])[C@]5(C)CC(N)=O)[Co-2]364)[C@@H](CCC(=O)[O-])C2(C)C
- phosphate (MNXM9; chebi:43474), HO4P, charge -2, SMILES [H]OP(=O)([O-])[O-]

The same reaction in each source database:
- KEGG: Cobyrinate c-monamide + L-Glutamine + ATP + H2O <=> Cob(II)yrinate a,c diamide + L-Glutamate + ADP + Orthophosphate
- MetaCyc: cob(II)yrinate c-monoamide + L-glutamine + ATP + H2O => cob(II)yrinate a,c-diamide + L-glutamate + ADP + phosphate + H+
- Rhea: cob(II)yrinate c monoamide + L-glutamine + ATP + H2O = cob(II)yrinate a,c diamide + L-glutamate + ADP + phosphate + H(+)
- ModelSEED: H2O + ATP + L-Glutamine + Cobyrinate c-monamide = ADP + Phosphate + L-Glutamate + 4 H+ + Cob(II)yrinate diamide
- ModelSEED: H2O + ATP + L-Glutamine + cob(II)yrinate c-monoamide = ADP + Phosphate + L-Glutamate + H+ + Cob(II)yrinate diamide

Names: R09599; cobyrinate a,c-diamide synthase (glutamine-hydrolyzing)
EC numbers: 6.3.5.11 (cobyrinate a,c-diamide synthase (glutamine-hydrolyzing))
Source identifiers: KEGG R09599, MetaCyc RXN-14257, Rhea 34551, ModelSEED rxn16441, ModelSEED rxn43414
MetaNetX MNXR113014
